dipyrromethane cofactor biosynthesis (MetaCyc pathway; reactions matched in BKMS-react)

1. apo-[hydroxymethylbilane synthase]-L-cysteine + preuroporphyrinogen = [hydroxymethylbilane synthase] ES2 intermediate + H2O
   enzyme: no enzyme assigned
   note: natural substrates, generic, protein
   ids: MetaCyc RXN-21522
2. [hydroxymethylbilane synthase] ES2 intermediate + porphobilinogen = [hydroxymethylbilane synthase] ES3 intermediate + ammonium
   enzyme: no enzyme assigned
   note: natural substrates, generic, protein
   ids: MetaCyc RXN-21523
3. [hydroxymethylbilane synthase] ES3 intermediate + porphobilinogen = [hydroxymethylbilane synthase] ES4 intermediate + ammonium
   enzyme: no enzyme assigned
   note: natural substrates, generic, protein
   ids: MetaCyc RXN-21524
4. [hydroxymethylbilane synthase] ES4 intermediate + H2O = preuroporphyrinogen + holo-[hydroxymethylbilane synthase]
   enzyme: no enzyme assigned
   note: natural substrates, generic, protein
   ids: MetaCyc RXN-21525
Gene names in square brackets are Swiss-Prot proteins with that EC number.